Activation of the GCN2-mediated signaling by GCN1 in response to ribosome collisions and inhibition of GCN2 by HEL2 (S.cerevisiae)
Organism: Saccharomyces cerevisiae S288C
Type: Gene Ontology causal activity model

Activities in causal order:
1. stalled ribosome sensor activity, enabled by GCN1 [PMID 33338396]
   occurs in: cytosolic ribosome [PMID 9234705]
   part of: rescue of stalled cytosolic ribosome (part of GCN2-mediated signaling) [PMID 33338396]
   directly positively regulates (+) step 3 (GCN2 eukaryotic translation initiation factor 2alpha kinase activity) [PMID 33338396]

2. stalled ribosome sensor activity, enabled by HEL2 [PMID 32615089, PMID 33338396]
   occurs in: cytosolic ribosome [PMID 33338396]
   part of: rescue of stalled cytosolic ribosome [PMID 33338396]
   is causally upstream of, negative effect (-) step 3 (GCN2 eukaryotic translation initiation factor 2alpha kinase activity) [PMID 32615089, PMID 33338396]

3. eukaryotic translation initiation factor 2alpha kinase activity, enabled by GCN2 [PMID 8798780]
   occurs in: cytosolic ribosome [PMID 2038314]
   output: SUI2 [PMID 8798780]
   part of: GCN2-mediated signaling [PMID 8798780]
   directly negatively regulates (-) step 4 (SUI2 translation initiation factor activity) [PMID 8798780]

4. translation initiation factor activity, enabled by SUI2 [PMID 16565414]
   occurs in: cytoplasm [PMID 11914276]
   part of: translational initiation [PMID 8947054]

Gene products: GCN1, GCN2, HEL2, SUI2